Pathway figure: In the tumor microenvironment, PD-1/CTLA-4 molecules on activated T cells are up-regulated and combined to PD-L1/PD-L2 or CD80/CD86 molecules on tumor cells
Paper: Predictive Biomarkers of Immune Checkpoint Inhibitors-Related Toxicities. Ya Xu, et al. Front Immunol. 2020;11:2023. PMC7572846, F1
Automatic matches of the figure's words to Homo sapiens gene names (unchecked): TRA, TRB, TRD, TRG, PDCD1, CTLA4, CD80, CD274, PDCD1LG2, CD86

Caption: In the tumor microenvironment, PD-1/CTLA-4 molecules on activated T cells are up-regulated and combined to PD-L1/PD-L2 or CD80/CD86 molecules on tumor cells. Consequently, T cell activity is inhibited, and an immunosuppressive microenvironment is formed, which leads to tumor cells escaping the immune surveillance and growing wildly. ICIs restore anti-tumor activity of T cells by targeting and blocking PD-1 or CTLA-4 signaling pathway. Activated T cells kill tumor cells and may attack normal human tissue cells, forming ICIs-related toxicities. PD-1, programmed cell death protein 1; PD-L1/2, programmed cell death ligand 1/2; CTLA-4, cytotoxic T lymphocyte-associated antigen-4; ICIs, immune checkpoint inhibitors; MHC, major histocompatibility complex; TCR, T cell receptor.
